# Putative potassium channel protein (kch, b1250, UniProt P31069)

Organism: Escherichia coli K-12 MG1655
Location: Cell inner membrane; Multi-pass membrane protein
General function: Involved in nucleotide binding
Specific function: May play a role in the defense against osmotic shock

## Metabolites
Hydrogen ion; Potassium

## Gene Ontology
Function: binding; catalytic activity
Process: cation transport; establishment of localization; ion transport; metabolic process; monovalent inorganic cation transport; potassium ion transport; transport

## References
PMID 9097039, PMID 9278503, PMID 15919996, PMID 16738553, PMID 11301020, PMID 8170937